Cg0979 regulon
Corynebacterium glutamicum ATCC 13032, RegPrecise 3

Biological process: Lipoprotein export
Regulator family: PadR
Regulator locus tag: cg0979
Regulog: Cg0979 - Corynebacteriaceae
Regulator type: Transcription factor
Regulation mode: repressor
Size: 3 genes in 1 operons
Method: comparative genomics reconstruction; positions are relative to the first gene's start codon

Regulated operons:
- cg0979-cg0978-cg0977. Site: GTTACTGGGTATC at -33 (score 5.4). Genes: cg0979: Predicted lipoprotein export transcriptional regulator, ParR family; cg0978: Predicted lipoprotein release ABC transporter, ATP-binding protein; cg0977: Predicted lipoprotein release ABC transporter, permease protein.
